dimethylarsine
Homo sapiens, Comparative Toxicogenomics Database, MeSH C062856

Dimethylarsine analog results in increased expression of mRNA:
- CDKN1A, CXCL8, DDIT3, GADD45A, GADD45B, HMOX1, HSPA1A, JUN (PMID 22354777)

Dimethylarsine results in increased phosphorylation of protein:
- MAPK1, MAPK3 (PMID 12475910)

Interactions in context:
- [sodium arsenite co-treated with dimethylarsine analog co-treated with methylarsine analog] affects the expression of DDB2 mRNA (PMID 25873331)
- [sodium arsenite co-treated with dimethylarsine analog co-treated with methylarsine analog] affects the expression of FKBP5 mRNA (PMID 25873331)
- dimethylarsine results in increased phosphorylation of and results in increased activity of FOSL1 protein (PMID 12475910)
- [sodium arsenite co-treated with dimethylarsine analog co-treated with methylarsine analog] results in increased expression of HMOX1 mRNA (PMID 25873331)
- [sodium arsenite co-treated with dimethylarsine analog co-treated with methylarsine analog] results in increased expression of HMOX1 protein (PMID 25873331)
- dimethylarsine results in increased phosphorylation of and results in increased activity of JUN protein (PMID 12475910)
- dimethylarsine results in increased phosphorylation of and results in increased activity of JUNB protein (PMID 12475910)
- dimethylarsine results in increased phosphorylation of and results in increased activity of JUND protein (PMID 12475910)
- [sodium arsenite co-treated with dimethylarsine analog co-treated with methylarsine analog] affects the expression of LGALS8 mRNA (PMID 25873331)
- [sodium arsenite co-treated with dimethylarsine analog co-treated with methylarsine analog] affects the expression of MT1E mRNA (PMID 25873331)
- [sodium arsenite co-treated with dimethylarsine analog co-treated with methylarsine analog] affects the expression of THBD mRNA (PMID 25873331)
- [sodium arsenite co-treated with dimethylarsine analog co-treated with methylarsine analog] affects the expression of TXN mRNA (PMID 25873331)
- [sodium arsenite co-treated with dimethylarsine analog co-treated with methylarsine analog] affects the expression of TXNRD1 mRNA (PMID 25873331)

Effects on cell and tissue processes:
- dimethylarsine analog results in increased apoptotic process, in Bone Marrow, Myeloid Cells, Cell Line, Tumor (PMID 12702573)
- dimethylarsine analog results in increased apoptotic process, in K562 Cells (PMID 12702573)
- dimethylarsine analog results in decreased cell population proliferation, in Bone Marrow, Myeloid Cells, Cell Line, Tumor (PMID 12702573)
- dimethylarsine analog results in decreased cell population proliferation, in K562 Cells (PMID 12702573)
